mom-2
Organism: Caenorhabditis elegans
Protein name: Protein mom-2

Receptors in cell-cell communication lists:
1. cam-1 (Tyrosine-protein kinase receptor cam-1): listed by Armingol 2022; Wnt signaling; secreted; Wnt to Wnt-Receptor (Antagonistic activity); literature supported
2. cfz-2 (Frizzled-2): listed by Armingol 2022; Wnt signaling; secreted; Wnt to Frizzled; literature supported
3. lin-17: listed by Armingol 2022; Wnt signaling; secreted; Wnt to Frizzled; literature supported
4. lin-18 (Inactive tyrosine-protein kinase RYK): listed by Armingol 2022; Wnt signaling; secreted; Wnt to Ryk/Derailed; literature supported
5. mig-1: listed by Armingol 2022; Wnt signaling; secreted; Wnt to Frizzled; literature supported
6. mom-5 (Protein mom-5): listed by Armingol 2022; Wnt signaling; secreted; Wnt to Frizzled; literature supported
7. vang-1: listed by Armingol 2022; Wnt signaling; secreted; Wnt to Complex with Frizzled (Antagonistic effect); literature supported